One subsystem of OptFlux repository model iBif452, a genome-scale metabolic model of an organism that the file does not name: 16 reactions and 16 genes.

1. L-allo-threonine dehydrogenase, EC 4.1.2.5
   NADP+_C21H28N7O17P3 + L-Allo-threonine_C4H9NO3 <=> H+ + NADPH_C21H30N7O17P3 + L-2-Amino-3-oxobutanoate_C4H7NO3  (cytosol)
   Genes: BIFADO_00837

2. homoserine dehydrogenase (NADPH), EC 1.1.1.3
   NADP+_C21H28N7O17P3 + L-Homoserine_C4H9NO3 <=> H+ + NADPH_C21H30N7O17P3 + L-Aspartate 4-semialdehyde_C4H7NO3  (cytosol)
   Genes: BIFADO_01585

3. aspartate-semialdehyde dehydrogenase, EC 1.2.1.11
   Phosphate_H3O4P + NADP+_C21H28N7O17P3 + L-Aspartate 4-semialdehyde_C4H7NO3 <=> H+ + NADPH_C21H30N7O17P3 + 4-Phospho-L-aspartate_C4H8NO7P  (cytosol)
   Genes: BIFADO_00343

4. aspartate kinase, EC 2.7.2.4
   ATP_C10H16N5O13P3 + L-Aspartate_C4H7NO4 <=> ADP_C10H15N5O10P2 + 4-Phospho-L-aspartate_C4H8NO7P  (cytosol)
   Genes: BIFADO_00341 and BIFADO_00342

5. L-allo-Threonine Aldolase, EC 4.1.2.5
   L-Allo-threonine_C4H9NO3 => Acetaldehyde_C2H4O + Glycine_C2H5NO2  (cytosol)
   Genes: BIFADO_00837

6. glycine hydroxymethyltransferase, reversible, EC 2.1.2.1
   L-Serine_C3H7NO3 + 5,6,7,8-Tetrahydrofolate_C19H23N7O6 <=> H2O_H2O + 5,10-Methylenetetrahydrofolate_C20H23N7O6 + Glycine_C2H5NO2  (cytosol)
   Genes: BIFADO_01902

7. Glycine Cleavage System, EC 1.4.4.2, 1.8.1.4, 2.1.2.10
   NAD+_C21H27N7O14P2 + Glycine_C2H5NO2 + Tetrahydrofolate_C19H23N7O6 => Ammonium_H3N + CO2_CO2 + NADH_C21H29N7O14P2 + 5,10-Methylenetetrahydrofolate_C20H23N7O6  (cytosol)
   Genes: BIFADO_01831

8. phosphoserine phosphatase (L-serine), EC 3.1.3.3
   H2O_H2O + O-Phospho-L-Serine_C3H8NO6P => Phosphate_H3O4P + L-Serine_C3H7NO3  (cytosol)
   Genes: BIFADO_00858

9. L-serine deaminase, EC 4.3.1.17
   L-Serine_C3H7NO3 => Ammonium_H3N + Pyruvate_C3H4O3  (cytosol)
   Genes: BIFADO_01372 Closed in the default model.

10. Tryptophan synthase, EC 4.2.1.20
   L-Serine_C3H7NO3 + 1-(indol-3-yl)glycerol 3-phosphate_C11H14NO6P => Glyceraldehyde 3-phosphate_C3H7O6P + L-Tryptophan_C11H12N2O2  (cytosol)
   Genes: BIFADO_01209 and BIFADO_01210

11. threonine synthase, EC 4.2.3.1
   H2O_H2O + O-Phospho-L-homoserine_C4H10NO6P => Phosphate_H3O4P + L-Threonine_C4H9NO3  (cytosol)
   Genes: BIFADO_01904

12. Threonine aldolase, EC 4.1.2.5
   L-Threonine_C4H9NO3 => Acetaldehyde_C2H4O + Glycine_C2H5NO2  (cytosol)
   Genes: BIFADO_00837

13. homoserine kinase, EC 2.7.1.39
   ATP_C10H16N5O13P3 + L-Homoserine_C4H9NO3 => ADP_C10H15N5O10P2 + H+ + O-Phospho-L-homoserine_C4H10NO6P  (cytosol)
   Genes: BIFADO_01584

14. Dihydrolipoyl dehydrogenase, mitochondrial, EC 1.8.1.4
   NAD+_C21H27N7O14P2 + Dihydrolipoamide_C8H17NOS2 => NADH_C21H29N7O14P2 + Lipoamide_C8H15NOS2  (cytosol)
   Genes: BIFADO_01971

15. phosphoglycerate dehydrogenase, EC 1.1.1.95
   NAD+_C21H27N7O14P2 + 3-Phospho-D-glycerate_C3H7O7P => H+ + NADH_C21H29N7O14P2 + 3-Phosphohydroxypyruvate_C3H5O7P  (cytosol)
   Genes: BIFADO_02213

16. phosphoserine transaminase, EC 2.6.1.52
   L-Glutamate_C5H9NO4 + 3-Phosphohydroxypyruvate_C3H5O7P => 2-Oxoglutarate_C5H6O5 + O-Phospho-L-Serine_C3H8NO6P  (cytosol)
   Genes: BIFADO_00646

Genes: BIFADO_01902, BIFADO_00646, BIFADO_00858, BIFADO_01372, BIFADO_00837, BIFADO_01904, BIFADO_01584, BIFADO_01585, BIFADO_00343, BIFADO_00341, BIFADO_00342, BIFADO_01971, BIFADO_01831, BIFADO_01209, BIFADO_01210, BIFADO_02213

Subsystem: Glycine and Serine and Threonine